A compound

[Properties]
  Formula: C9H8O
  Exact mass: 132.0575
  Mol weight: 132.16

[Reactions]
  2 this compound + Oxygen + 2 NADH + 2 H+ <=> 2 3-Isochromanone + 2 NAD+ (R05437, EC 1.14.12.-)
  2 this compound + Oxygen + 2 NADPH + 2 H+ <=> 2 3-Isochromanone + 2 NADP+ (R05438, EC 1.14.12.-)
  1-Formyl-2-indanone + H2O <=> this compound + CO2 + 2 H+ + 2 e- (R05545)

[Pathways]
  Polycyclic aromatic hydrocarbon degradation (map00624)
  Microbial metabolism in diverse environments (map01120)

The compound described above: 2-Indanone
KEGG compound C07727
Also called: 2H-Inden-2-one, 1,3-dihydro-

[Cross-references]
  CAS: 615-13-4
  PubChem: 9929
  NIKKAJI: J7.027K
